Reaction: UDP + Sulfoquinovosyldiacylglycerol (n-C18 2) = 1,2-Diacyl-sn-glycerol (dioctadec-9-12-dienoyl, n-C18 2) + UDP-alpha-D-6-sulfoquinovose + H2O
Not balanced or not checked.
Compounds:
- UDP (MNXM1102128; chebi:58223), C9H11N2O12P2, charge -3, SMILES O=C1C=CN([C@@H]2O[C@H](COP(=O)([O-])OP(=O)([O-])[O-])[C@@H](O)[C@H]2O)C(=O)N1
- Sulfoquinovosyldiacylglycerol (n-C18 2) (MNXM147316; biggM:sqdg182_9_12)
- 1,2-Diacyl-sn-glycerol (dioctadec-9-12-dienoyl, n-C18 2) (MNXM147347; biggM:12dgr182_9_12)
- UDP-alpha-D-6-sulfoquinovose (MNXM3379; chebi:60009), C15H21N2O19P2S, charge -3, SMILES O=C1C=CN([C@@H]2O[C@H](COP(=O)([O-])OP(=O)([O-])O[C@H]3O[C@H](CS(=O)(=O)[O-])[C@@H](O)[C@H](O)[C@H]3O)[C@@H](O)[C@H]2O)C(=O)N1
- H2O (WATER; mnx:WATER), H2O, charge 0, SMILES [H]O[H]

The same reaction in each source database:
- BiGG: H+ + UDP C9H11N2O12P2 + Sulfoquinovosyldiacylglycerol (n-C18 2) = H2O H2O + 1,2-Diacyl-sn-glycerol (dioctadec-9-12-dienoyl, n-C18 2) + UDP-6-sulfoquinovose

Names: Sulfoquinovosyltransferase (n-C18 2)

Source identifiers: BiGG SQD2_182_9_12
MetaNetX MNXR104512
